Arylamine N-acetyltransferase 2 (gene NAT2, UniProt A4Z7K4, HMDBP09142, locus 8p22)

Organism: Homo sapiens
Type: enzyme
General function: Involved in acetyltransferase activity
Domains: Acetyltransf_2 (PF00797)

Reactions:
Acetyl-CoA+an arylamine = Coenzyme A+an N-acetylarylamine (experimental data)
Paraxanthine = 5-Acetylamino-6-formylamino-3-methyluracil (experimental data; R07940)
reaction R08036 (experimental data)
reaction R08248 (experimental data)
reaction R08250 (experimental data)

Associated metabolites:
Aniline; 3-Aminosalicylic acid

Gene Ontology:
Function: catalytic activity; transferase activity; transferase activity, transferring acyl groups; transferase activity, transferring acyl groups other than amino-acyl groups; acyltransferase activity; acetyltransferase activity
Process: metabolic process